N-(D-erythrulosyl)-cadaverine + ATP = N-(3-O-phospho-D-erythrulosyl)-cadaverine + ADP + H(+)
Rhea reaction RHEA:61412

Participants:
- N-(D-erythrulosyl)-cadaverine [N-(D-erythrulosyl)-cadaverine(2+)]: CHEBI:144619; formula C9H22N2O3, charge 2; SMILES [NH3+]CCCCC[NH2+]CC(=O)[C@H](O)CO
- ATP [ATP(4−)]: CHEBI:30616; formula C10H12N5O13P3, charge -4; SMILES Nc1ncnc2c1ncn2[C@@H]1O[C@H](COP(=O)([O-])OP(=O)([O-])OP(=O)([O-])[O-])[C@@H](O)[C@H]1O
- N-(3-O-phospho-D-erythrulosyl)-cadaverine: CHEBI:144620; formula C9H21N2O6P, charge 0; SMILES [NH3+]CCCCC[NH2+]CC(=O)[C@@H](CO)OP(=O)([O-])[O-]
- ADP [ADP(3−)]: CHEBI:456216; formula C10H12N5O10P2, charge -3; SMILES Nc1ncnc2c1ncn2[C@@H]1O[C@H](COP(=O)([O-])OP(=O)([O-])[O-])[C@@H](O)[C@H]1O
- H(+) [hydron]: CHEBI:15378; formula H, charge 1; SMILES [H+]
Reaction SMILES (left to right): [NH3+]CCCCC[NH2+]CC(=O)[C@H](O)CO.NC1=NC=NC2=C1N=CN2[C@@H]1O[C@H](COP(=O)([O-])OP(=O)([O-])OP(=O)([O-])[O-])[C@@H](O)[C@H]1O>>[NH3+]CCCCC[NH2+]CC(=O)[C@@H](CO)OP(=O)([O-])[O-].NC1=NC=NC2=C1N=CN2[C@@H]1O[C@H](COP(=O)([O-])OP(=O)([O-])[O-])[C@@H](O)[C@H]1O.[H+]
Status: approved, chemically balanced.

Enzymes curated in Swiss-Prot (2 proteins, 2 organisms):
- Enterococcus faecium (strain ATCC BAA-472 / TX0016 / DO): HMPREF0351_12196, Probable ketoamine kinase HMPREF0351_12196 (Q3XZZ9; physiological direction left-to-right; experimental; PMID:17681011)
- Lactiplantibacillus plantarum (strain ATCC BAA-793 / NCIMB 8826 / WCFS1) (Lactobacillus plantarum): lp_1983, Probable ketoamine kinase lp_1983 (F9UPU7; physiological direction left-to-right; experimental; PMID:17681011)

Literature: PMID:17681011
